Organism: Homo sapiens
Source: CORUM
Purification: pull down; two hybrid array
Reference: PMID 21795389

Subunits (2):
- MICALL1 (MICAL like 1): MICAL-like protein 1
- RAB13 (RAB13, member RAS oncogene family): Ras-related protein Rab-13

Complex: MICALL1-RAB13 complex
MICAL-L1/Rab protein complex can regulate EGFR trafficking at late endocytic pathways (PMID:21795389)
Functions: endosomal transport
